A schematic illustration of how dipalmitoylphosphatidic acid (DPPA) might inhibit angiogenesis in breast cancer
Dipalmitoylphosphatidic acid inhibits breast cancer growth by suppressing angiogenesis via inhibition of the CUX1/FGF1/HGF signalling pathway. Jian Chen, et al. J Cell Mol Med. 2018 Oct;22(10):4760-4770. PMC6156235, Figure 6

A schematic illustration of how dipalmitoylphosphatidic acid (DPPA) might inhibit angiogenesis in breast cancer. DPPA functions as an anti‐tumour drug in breast cancer by partially inhibiting tumour angiogenesis. The constitutive inhibition of CUX1 by DPPA decreases the mRNA and protein expression of FGF1 and further suppresses HGF expression, which results in the suppression of angiogenesis and abnormal tumour growth in luminal‐like breast cancer and TNBC

Candidate Homo sapiens genes, from OCR of the figure and alias matching: CUX1, FGF1, HGF
